HRH1: pathway-derived functional interactions
Reactome functional interaction network. Organism: Homo sapiens.

- HRH1 is acted on by [catalysis, shared input] CYSLTR1, CYSLTR2.
- HRH1 is acted on by [expression control] STAT3.
- HRH1 is functionally linked, without direction, to [same complex, shared input] GNA11, GNA14, GNA15, GNAQ, GNB1, GNG2.